# hsa-miR-6077

Organism: Homo sapiens
Source: miRTarBase
Content: experimentally tested microRNA to target interactions; genes are those of the organism named

Weak evidence from HITS-CLIP, PMID 19536157 (4):
FAM9C PDIA3 NUP85 CKS2

Weak evidence from HITS-CLIP, PMID 23313552 (5):
ARHGEF12, CHTOP, LPCAT1, MIER3, UBE2Z

Weak evidence from HITS-CLIP, PMID 23824327 (6):
CD40LG, SYNPO2L, DERL2, EBNA1BP2, PACS1, CHCHD5

Weak evidence from HITS-CLIP, PMID 27418678 (4):
ACTC1, DUSP18, S1PR3, ZNF500

Weak evidence from HITS-CLIP, PMID 28735896 (1):
MYH15

Weak evidence from PAR-CLIP, PMID 20371350 (61):
- FXR1 (FMR1 autosomal homolog 1)
- PA2G4 (proliferation-associated 2G4)
- SMIM9 (small integral membrane protein 9)
- TRIM38 (tripartite motif containing 38)
- ERCC8 (ERCC excision repair 8, CSA ubiquitin ligase complex subunit)
- COA1 (cytochrome c oxidase assembly factor 1)
- EXOSC2 (exosome component 2)
- WRN (WRN RecQ like helicase)
- ANKRD36 (ankyrin repeat domain 36)
- ZCCHC14 (zinc finger CCHC-type containing 14)
- KLK10 (kallikrein related peptidase 10)
- ATXN1 (ataxin 1)
- OPA3 (outer mitochondrial membrane lipid metabolism regulator OPA3)
- CHORDC1 (cysteine and histidine rich domain containing 1)
- LINGO1 (leucine rich repeat and Ig domain containing 1)
- CFAP418 (cilia and flagella associated protein 418)
- TAF8 (TATA-box binding protein associated factor 8)
- LSM12 (LSM12 homolog)
- SLFN11 (schlafen family member 11)
- EIF4E (eukaryotic translation initiation factor 4E)
- ZNF460 (zinc finger protein 460)
- KCNJ10 (potassium inwardly rectifying channel subfamily J member 10)
- SIGLEC14 (sialic acid binding Ig like lectin 14)
- SETD1B (SET domain containing 1B, histone lysine methyltransferase)
- FAM114A1 (family with sequence similarity 114 member A1)
- SUPT16H (SPT16 homolog, facilitates chromatin remodeling subunit)
- SULT1B1 (sulfotransferase family 1B member 1)
- ATXN3 (ataxin 3)
- RELA (RELA proto-oncogene, NF-kB subunit)
- TMEM236 (transmembrane protein 236)
- POTED (POTE ankyrin domain family member D)
- MED26 (mediator complex subunit 26)
- LDHD (lactate dehydrogenase D)
- LLPH (LLP homolog, long-term synaptic facilitation factor)
- KPNA6 (karyopherin subunit alpha 6)
- EFHD2 (EF-hand domain family member D2)
- GOLPH3L (golgi phosphoprotein 3 like)
- RAB6C (RAB6C, member RAS oncogene family)
- ZNF557 (zinc finger protein 557)
- ZXDA (zinc finger X-linked duplicated A)
- SOD2 (superoxide dismutase 2)
- NREP (neuronal regeneration related protein)
- LSM3 (LSM3 homolog, U6 small nuclear RNA and mRNA degradation associated)
- EN2 (engrailed homeobox 2)
- SRPK1 (SRSF protein kinase 1)
- RAD54L2 (RAD54 like 2)
- MYLK (myosin light chain kinase)
- ENSA (endosulfine alpha)
- RPRD2 (regulation of nuclear pre-mRNA domain containing 2)
- POGK (pogo transposable element derived with KRAB domain)
- CNTNAP2 (contactin associated protein 2)
- IGFBP5 (insulin like growth factor binding protein 5)
- PRDM6 (PR/SET domain 6)
- RBM23 (RNA binding motif protein 23)
- SPTY2D1 (SPT2 chromatin protein domain containing 1)
- PPIP5K2 (diphosphoinositol pentakisphosphate kinase 2)
- PRRC2B (proline rich coiled-coil 2B)
- RBPJ (recombination signal binding protein for immunoglobulin kappa J region)
- ANGPTL3 (angiopoietin like 3)
- SLC35G1 (solute carrier family 35 member G1)
- UBXN2B (UBX domain protein 2B)

Weak evidence from PAR-CLIP, PMID 21572407 (21):
SERTAD3, PEX11B, DCAF7, AKAP11, PARP1, CCNT2, FYCO1, GGCX, RAF1, TMEM97, KIAA1143, BTG2, HOXA3, ZNF275, SLC71A2, ZC3H4, HOXD13, GTPBP2, SPRED3, TNRC6A, GATA6

Weak evidence from PAR-CLIP, PMID 22012620 (5):
TANGO2, ENPP6, MINDY2, CASP16P, SNX29

Weak evidence from PAR-CLIP, PMID 22100165 (7):
SEMA4F, AKAP1, TLR4, EXT1, RBMS3, EMX1, TFPI

Weak evidence from PAR-CLIP, PMID 22291592 (1):
PADI1

Weak evidence from PAR-CLIP, PMID 23446348 (10):
- CRIM1 (cysteine rich transmembrane BMP regulator 1)
- DYNAP (dynactin associated protein)
- FICD (FIC domain protein adenylyltransferase)
- FKBP1A (FKBP prolyl isomerase 1A)
- FOXK2 (forkhead box K2)
- GIGYF1 (GRB10 interacting GYF protein 1)
- MAP1B (microtubule associated protein 1B)
- PNMA2 (PNMA family member 2)
- RPL41 (ribosomal protein L41)
- TRAM2 (translocation associated membrane protein 2)

Weak evidence from PAR-CLIP, PMID 23592263 (101):
- ADO (2-aminoethanethiol dioxygenase)
- AGAP1 (ArfGAP with GTPase domain, ankyrin repeat and PH domain 1)
- AGO2 (argonaute RISC catalytic component 2)
- ALDH3B1 (aldehyde dehydrogenase 3 family member B1)
- ALPK3 (alpha kinase 3)
- AP3D1 (adaptor related protein complex 3 subunit delta 1)
- ARIH1 (ariadne RBR E3 ubiquitin protein ligase 1)
- ARMCX6 (armadillo repeat containing X-linked 6)
- ARRB2 (arrestin beta 2)
- ARSK (arylsulfatase family member K)
- ASTN2 (astrotactin 2)
- ASXL1 (ASXL transcriptional regulator 1)
- ATP6V1F (ATPase H+ transporting V1 subunit F)
- B3GALNT2 (beta-1,3-N-acetylgalactosaminyltransferase 2)
- BCAT1 (branched chain amino acid transaminase 1)
- BCL9L (BCL9 like)
- BRSK1 (BR serine/threonine kinase 1)
- CALM3 (calmodulin 3)
- CAND1 (cullin associated and neddylation dissociated 1)
- CANX (calnexin)
- CBX7 (chromobox 7)
- CCDC6 (coiled-coil domain containing 6)
- CCL11 (C-C motif chemokine ligand 11)
- CCND1 (cyclin D1)
- CDCA8 (cell division cycle associated 8)
- CILK1 (ciliogenesis associated kinase 1)
- CITED4 (Cbp/p300 interacting transactivator with ED-rich tail 4)
- CLCN7 (Cl-/H+ antiporter 7)
- CLSTN1 (calsyntenin 1)
- CNNM4 (cyclin and CBS domain divalent metal cation transport mediator 4)
- DNAJB9 (DnaJ heat shock protein family (Hsp40) member B9)
- DNALI1 (dynein axonemal light intermediate chain 1)
- DUSP7 (dual specificity phosphatase 7)
- ENTHD1 (ENTH domain containing 1)
- EPHB2 (EPH receptor B2)
- EPN1 (epsin 1)
- FBLN5 (fibulin 5)
- FBXL18 (F-box and leucine rich repeat protein 18)
- FLCN (folliculin)
- FOS (Fos proto-oncogene, AP-1 transcription factor subunit)
- G3BP1 (G3BP stress granule assembly factor 1)
- GLRA3 (glycine receptor alpha 3)
- GLYR1 (glyoxylate reductase 1 homolog)
- GRB2 (growth factor receptor bound protein 2)
- GRIN2D (glutamate ionotropic receptor NMDA type subunit 2D)
- HDLBP (high density lipoprotein binding protein)
- HIF3A (hypoxia inducible factor 3 subunit alpha)
- IGFBP4 (insulin like growth factor binding protein 4)
- LDB1 (LIM domain binding 1)
- MAP2K7 (mitogen-activated protein kinase kinase 7)
- MIDN (midnolin)
- MLXIP (MLX interacting protein)
- MTSS2 (MTSS I-BAR domain containing 2)
- NACC2 (NACC family member 2)
- NRAS (NRAS proto-oncogene, GTPase)
- NRBP1 (nuclear receptor binding protein 1)
- NSUN4 (NOP2/Sun RNA methyltransferase 4)
- NUAK2 (NUAK family kinase 2)
- OSBP (oxysterol binding protein)
- PAQR5 (progestin and adipoQ receptor family member 5)
- PERP (p53 apoptosis effector related to PMP22)
- PHF12 (PHD finger protein 12)
- PLEKHM2 (pleckstrin homology and RUN domain containing M2)
- PRSS16 (serine protease 16)
- RAB15 (RAB15, member RAS oncogene family)
- RAB2B (RAB2B, member RAS oncogene family)
- RHOXF2B (Rhox homeobox family member 2B)
- RNASEH2B (ribonuclease H2 subunit B)
- RNF11 (ring finger protein 11)
- RNF157 (ring finger protein 157)
- RNF38 (ring finger protein 38)
- RNF41 (ring finger protein 41)
- RXRB (retinoid X receptor beta)
- SDF4 (stromal cell derived factor 4)
- SEPTIN6 (septin 6)
- SF3B3 (splicing factor 3b subunit 3)
- SLC2A4 (solute carrier family 2 member 4)
- SMARCD1 (SWI/SNF related BAF chromatin remodeling complex subunit D1)
- SNRPD3 (small nuclear ribonucleoprotein D3 polypeptide)
- SSPN (sarcospan)
- TBC1D28 (TBC1 domain family member 28)
- TEAD1 (TEA domain transcription factor 1)
- TIMCC (TIM double twin CX3C motif chaperone)
- TNPO2 (transportin 2)
- TPM3 (tropomyosin 3)
- TRAF1 (TNF receptor associated factor 1)
- TTC14 (tetratricopeptide repeat domain 14)
- TTF2 (transcription termination factor 2)
- UNC5B (unc-5 netrin receptor B)
- USB1 (U6 snRNA biogenesis phosphodiesterase 1)
- USP36 (ubiquitin specific peptidase 36)
- VPS4A (vacuolar protein sorting 4 homolog A)
- WIPF2 (WAS/WASL interacting protein family member 2)
- WNT3 (Wnt family member 3)
- YOD1 (YOD1 deubiquitinase)
- YRDC (yrdC N6-threonylcarbamoyltransferase domain containing)
- YWHAZ (tyrosine 3-monooxygenase/tryptophan 5-monooxygenase activation protein zeta)
- ZIC5 (Zic family zinc finger 5)
- ZNF212 (zinc finger protein 212)
- ZNF689 (zinc finger protein 689)
- ZXDB (zinc finger X-linked duplicated B)

Weak evidence from PAR-CLIP, PMID 24398324 (9):
ZCCHC3, NSD1, TMEM106B, ZNF106, INTU, DNTTIP2, TJAP1, SLC29A2, MRE11

Weak evidence from PAR-CLIP, PMID 26701625 (40):
RAB3A, ZFP91, RNF187, POM121C, MAFG, TMEM127, DDA1, KHNYN, LASP1, STMP1, ZNF436, CHP1, MKNK2, ZNF609, PLXNA1, ECE1, SECISBP2L, IST1, PXN, LHX6, YARS1, AMOTL2, CRCP, LMNB2, CRY2,
RAB5C, SLIT3, SLC25A23, FOSL1, CERS2, CASTOR2, GAN, P4HB, ZFP36, HDGF, LUZP1, TEX261, NKD1, TMEM184B, GDI1

Weak evidence from PAR-CLIP, PMID 27292025 (4):
FIGN IGSF8 KLHL36 STC2
